ARHGAP12 (Rho GTPase activating protein 12)
Signalling relations curated in SPIKE. Organism: Homo sapiens.

- Member of: RhoGAPs (family)